One subsystem of iPC815, a genome-scale metabolic model of Yersinia pestis CO92: 32 reactions and 54 genes.

1. ATP synthase (four protons for one ATP) (periplasm), EC 3.6.3.14
   ADP [cytosol] + 4 H+ [periplasm] + Phosphate [cytosol] ⇌ ATP [cytosol] + H2O [cytosol] + 3 H+ [cytosol]
   Genes: ((atpF and atpE and atpB) and (YPO_RS21710 and atpD and atpG and atpA and atpH)) or ((atpF and atpE and atpB) and (YPO_RS21710 and atpD and atpG and atpA and atpH) and atpI)

2. Cytochrome oxidase bd (ubiquinol-8: 2 protons) (periplasm)
   2 H+ [cytosol] + 0.5 O2 [cytosol] + Ubiquinol-8 [cytosol] → H2O [cytosol] + 2 H+ [periplasm] + Ubiquinone-8 [cytosol]
   Genes: cydA and cydB

3. Cytochrome oxidase bo3 (ubiquinol-8: 4 protons) (periplasm)
   4 H+ [cytosol] + 0.5 O2 [cytosol] + Ubiquinol-8 [cytosol] → H2O [cytosol] + 4 H+ [periplasm] + Ubiquinone-8 [cytosol]
   Genes: YPO_RS16775 and YPO_RS16770 and cyoB and cyoA

4. Formate dehydrogenase (quinone-8) (periplasm)
   Formate [periplasm] + 2 H+ [cytosol] + Ubiquinone-8 [cytosol] → CO2 [periplasm] + H+ [periplasm] + Ubiquinol-8 [cytosol]
   Genes: fdoI and fdxH

5. D-lactate dehydrogenase
   D-Lactate + Ubiquinone-8 → Pyruvate + Ubiquinol-8  (cytosol)
   Genes: dld

6. Pyruvate oxidase
   H2O + Pyruvate + Ubiquinone-8 → Acetate + CO2 + Ubiquinol-8  (cytosol)
   Genes: poxB

7. L-Lactate dehydrogenase (ubiquinone), EC 1.1.2.3
   L-Lactate + Ubiquinone-8 → Pyruvate + Ubiquinol-8  (cytosol)
   Genes: lldD

8. Glycerol-3-phosphate dehydrogenase (ubiquinone-8)
   Glycerol 3-phosphate + Ubiquinone-8 → Dihydroxyacetone phosphate + Ubiquinol-8  (cytosol)
   Genes: (glpB and glpC) or glpD

9. NADH dehydrogenase (ubiquinone-8 & 3 protons) (periplasm), EC 1.6.5.3
   4 H+ [cytosol] + NADH [cytosol] + Ubiquinone-8 [cytosol] → 3 H+ [periplasm] + NAD+ [cytosol] + Ubiquinol-8 [cytosol]
   Genes: nuoN and nuoM and nuoL and nuoK and nuoJ and nuoI and nuoH and nuoG and nuoF and nuoE and nuoC and YPO_RS13750 and YPO_RS13755

10. NADH dehydrogenase (ubiquinone-8 )
   H+ + NADH + Ubiquinone-8 → NAD+ + Ubiquinol-8  (cytosol)
   Genes: YPO_RS09080

11. NADPH Quinone Reductase (Ubiquinone-8)
   H+ + NADPH + Ubiquinone-8 → NADP+ + Ubiquinol-8  (cytosol)
   Genes: YPO_RS04320

12. NAD transhydrogenase, EC 1.6.1.3, 1.6.1.2, 1.6.1.1
   NAD+ + NADPH → NADH + NADP+  (cytosol)
   Genes: sthA or (pntB and pntA)

13. Nitrite Reductase (NADH), EC 1.7.1.4, 1.7.1.15
   5 H+ + 3 NADH + Nitrite → 2 H2O + 3 NAD+ + Ammonium  (cytosol)
   Genes: nirB and nirD

14. Polyphosphate kinase
   ATP + Diphosphate ⇌ ADP + Inorganic triphosphate  (cytosol)
   Genes: ppk1

15. Polyphosphate kinase
   ATP + Phosphate ⇌ ADP + Diphosphate  (cytosol)
   Genes: ppk1

16. NAD(P) transhydrogenase (periplasm), EC 1.6.1.1
   2 H+ [periplasm] + NADH [cytosol] + NADP+ [cytosol] → 2 H+ [cytosol] + NAD+ [cytosol] + NADPH [cytosol]
   Genes: pntB and pntA

17. Succinate dehydrogenase (irreversible)
   Ubiquinone-8 + Succinate → Fumarate + Ubiquinol-8  (cytosol)
   Genes: sdhC and sdhD and sdhA and YPO_RS06545

18. Thioredoxin reductase (NADPH), EC 1.8.1.9, 1.6.4.5
   H+ + NADPH + Oxidized thioredoxin → NADP+ + Reduced thioredoxin  (cytosol)
   Genes: (trxA and (trxB and trxB)) or trxC

19. Cytochrome oxidase bd (menaquinol-8: 2 protons) (periplasm)
   2 H+ [cytosol] + Menaquinol 8 [cytosol] + 0.5 O2 [cytosol] → H2O [cytosol] + 2 H+ [periplasm] + Menaquinone 8 [cytosol]
   Genes: cydA and cydB

20. Formate Dehydrogenase (menaquinone-8) (periplasm)
   Formate [periplasm] + 2 H+ [cytosol] + Menaquinone 8 [cytosol] → CO2 [periplasm] + H+ [periplasm] + Menaquinol 8 [cytosol]
   Genes: fdoI and fdxH

21. Dimethyl sulfoxide reductase (Menaquinol 8)
   Dimethyl sulfoxide + Menaquinol 8 → Dimethyl sulfide + H2O + Menaquinone 8  (cytosol)
   Genes: dmsA and YPO_RS17580 and YPO_RS17575

22. L-Lactate dehydrogenase (menaquinone), EC 1.1.2.3
   L-Lactate + Menaquinone 8 → Menaquinol 8 + Pyruvate  (cytosol)
   Genes: lldD

23. Dimethyl sulfoxide reductase (Menaquinol 8) (periplasm)
   Dimethyl sulfoxide [periplasm] + Menaquinol 8 [cytosol] → Dimethyl sulfide [periplasm] + H2O [periplasm] + Menaquinone 8 [cytosol]

24. Glycerol-3-phosphate dehydrogenase (menaquinone-8)
   Glycerol 3-phosphate + Menaquinone 8 → Dihydroxyacetone phosphate + Menaquinol 8  (cytosol)
   Genes: glpB and glpC

25. NADH dehydrogenase (menaquinone-8 & 0 protons)
   H+ + Menaquinone 8 + NADH → Menaquinol 8 + NAD+  (cytosol)
   Genes: YPO_RS09080

26. NADH dehydrogenase (menaquinone-8 & 3 protons) (periplasm), EC 1.6.5.3
   4 H+ [cytosol] + Menaquinone 8 [cytosol] + NADH [cytosol] → 3 H+ [periplasm] + Menaquinol 8 [cytosol] + NAD+ [cytosol]
   Genes: nuoN and nuoM and nuoL and nuoK and nuoJ and nuoI and nuoH and nuoG and nuoF and nuoE and nuoC and YPO_RS13750 and YPO_RS13755

27. NADPH Quinone Reductase (Menaquinone-8)
   H+ + Menaquinone 8 + NADPH → Menaquinol 8 + NADP+  (cytosol)
   Genes: YPO_RS04320

28. Dimethyl sulfoxide reductase (Demethylmenaquinol 8)
   2-Demethylmenaquinol 8 + Dimethyl sulfoxide → 2-Demethylmenaquinone 8 + Dimethyl sulfide + H2O  (cytosol)
   Genes: dmsA and YPO_RS17580 and YPO_RS17575

29. Glycerol-3-phosphate dehydrogenase (demethylmenaquinone-8), EC 1.1.99.5
   2-Demethylmenaquinone 8 + Glycerol 3-phosphate → 2-Demethylmenaquinol 8 + Dihydroxyacetone phosphate  (cytosol)
   Genes: glpB and glpC

30. NADH dehydrogenase (demethylmenaquinone-8 & 3 protons) (periplasm), EC 1.6.5.3
   2-Demethylmenaquinone 8 [cytosol] + 4 H+ [cytosol] + NADH [cytosol] → 2-Demethylmenaquinol 8 [cytosol] + 3 H+ [periplasm] + NAD+ [cytosol]
   Genes: nuoN and nuoM and nuoL and nuoK and nuoJ and nuoI and nuoH and nuoG and nuoF and nuoE and nuoC and YPO_RS13750 and YPO_RS13755

31. NADH dehydrogenase (demethylmenaquinone-8 & 0 protons)
   2-Demethylmenaquinone 8 + H+ + NADH → 2-Demethylmenaquinol 8 + NAD+  (cytosol)
   Genes: YPO_RS09080

32. NADPH Quinone Reductase (2-Demethylmenaquinone-8)
   2-Demethylmenaquinone 8 + H+ + NADPH → 2-Demethylmenaquinol 8 + NADP+  (cytosol)
   Genes: YPO_RS04320

Subsystem: Oxidative Phosphorylation